MNXR163264: Transport of W-Hydroxyl Arachidonic Acid, Active Transport

Reaction: H(+) [side 1] + ADP [side 1] + 20-hydroxy-(5Z,8Z,11Z,14Z)-eicosatetraenoate [side 2] + phosphate [side 1] = ATP [side 1] + 20-hydroxy-(5Z,8Z,11Z,14Z)-eicosatetraenoate [side 1] + H2O [side 1]
Mass and charge balanced. Transport between compartments.
Compounds:
- H(+) (MNXM1; mnx:PROTON), H, charge 1, SMILES [H+]
- ADP (MNXM40333; chebi:456216), C10H12N5O10P2, charge -3, SMILES NC1=NC=NC2=C1N=CN2[C@@H]1O[C@H](COP(=O)([O-])OP(=O)([O-])[O-])[C@@H](O)[C@H]1O
- 20-hydroxy-(5Z,8Z,11Z,14Z)-eicosatetraenoate (MNXM732711; chebi:76624), C20H31O3, charge -1, SMILES O=C([O-])CCC/C=C\C/C=C\C/C=C\C/C=C\CCCCCO
- phosphate (MNXM9; chebi:43474), HO4P, charge -2, SMILES [H]OP(=O)([O-])[O-]
- ATP (MNXM3; chebi:30616), C10H12N5O13P3, charge -4, SMILES NC1=NC=NC2=C1N=CN2[C@@H]1O[C@H](COP(=O)([O-])OP(=O)([O-])OP(=O)([O-])[O-])[C@@H](O)[C@H]1O
- H2O (WATER; mnx:WATER), H2O, charge 0, SMILES [H]O[H]

The same reaction in each source database:
- BiGG WHARACHDt (Transport of W-Hydroxyl Arachidonic Acid, Active Transport): ADP C10H12N5O10P2 [cytosol] + H+ [cytosol] + Phosphate [cytosol] + W-hydroxyl arachidonic acid [extracellular] = ATP C10H12N5O13P3 [cytosol] + H2O H2O [cytosol] + W-hydroxyl arachidonic acid [cytosol]
- BiGG WHARACHDtr (Transport of W-Hydroxyl Arachidonic Acid, Intracellular): H+ [endoplasmic reticulum] + Phosphate [endoplasmic reticulum] + ADP C10H12N5O10P2 [endoplasmic reticulum] + W-hydroxyl arachidonic acid [cytosol] = H2O H2O [endoplasmic reticulum] + ATP C10H12N5O13P3 [endoplasmic reticulum] + W-hydroxyl arachidonic acid [endoplasmic reticulum]
- VMH WHARACHDt: Water [cytosol] + ATP [cytosol] + w-hydroxyl arachidonic acid [cytosol] => h [cytosol] + ADP [cytosol] + hydrogenphosphate [cytosol] + w-hydroxyl arachidonic acid [extracellular]
- VMH WHARACHDtr: Water [endoplasmic reticulum] + ATP [endoplasmic reticulum] + w-hydroxyl arachidonic acid [endoplasmic reticulum] => ADP [endoplasmic reticulum] + h [endoplasmic reticulum] + hydrogenphosphate [endoplasmic reticulum] + w-hydroxyl arachidonic acid [cytosol]
